PRAF2 (PRA1 domain family, member 2)
Signalling relations curated in SPIKE. Organism: Homo sapiens.

- Interacts with: PRAF2 (IP) [PMID 15757671]; PRAF2 (IP) [PMID 15757671]; PLIN3 [PMID 15757671]; ARL6IP5 [PMID 15757671]; RHOB (Y2H) [PMID 19637314]; CCR5 (IP) [PMID 15757671]; CANX [PMID 15757671]